One subsystem of Pseudomonas aeruginosa UCBPP-PA14 (BioModels MODEL2106110001), a genome-scale metabolic model of Pseudomonas aeruginosa UCBPP-PA14: 147 reactions and 20 genes (part 1 of 2).

1. (3R)-3-Hydroxydecanoyl-[acyl-carrier-protein]:NADP+ oxidoreductase, EC 1.1.1.100, 2.3.1.85, 2.3.1.86
   NADP + (R)-3-Hydroxydecanoyl-[acyl-carrier protein] <-> NADPH + H+ + 3-oxodecanoyl-acp  (cytosol)
   Genes: fabA
   KEGG R04534

2. (3R)-3-Hydroxybutanoyl-[acyl-carrier protein]:NADP+ oxidoreductase, EC 1.1.1.100, 2.3.1.85, 2.3.1.86
   NADP + (R)-3-Hydroxybutanoyl-[acyl-carrier protein] <-> NADPH + H+ + Acetoacetyl-ACP  (cytosol)
   Genes: fabG
   KEGG R04533
   Note: *JAB 06/20/14 - cleaned up GPR (was (PA2967 or (PA1827 or PA4148 or PA4162 or PA3106 or PA4786 or PA5524)), don't see need for generic reductases) - redox curation, PA2967 is fabG, nadp specific

3. (3R)-3-Hydroxyhexanoyl-[acyl-carrier-protein]:NADP+ oxidoreductase, EC 1.1.1.100, 2.3.1.85, 2.3.1.86
   NADP + D-3-Hydroxyhexanoyl-[acp] <-> NADPH + H+ + 3-Oxohexanoyl-[acp]  (cytosol)
   Genes: fabG
   KEGG R04953
   Note: *JAB 06/20/14 - cleaned up GPR (was (PA2967 or (PA1827 or PA4148 or PA4162 or PA3106 or PA4786 or PA5524)), don't see need for generic reductases) - redox curation, PA2967 is fabG, nadp specific

4. (3R)-3-Hydroxyoctanoyl-[acyl-carrier-protein]:NADP+ oxidoreductase, EC 1.1.1.100, 2.3.1.85, 2.3.1.86
   NADP + (R)-3-Hydroxyoctanoyl-[acyl-carrier protein] <-> NADPH + H+ + 3-oxooctanoyl-acp  (cytosol)
   Genes: fabG
   KEGG R04536
   Note: *JAB 06/20/14 - cleaned up GPR (was (PA2967 or (PA1827 or PA4148 or PA4162 or PA3106 or PA4786 or PA5524)), don't see need for generic reductases) - redox curation, PA2967 is fabG, nadp specific

5. (3R)-3-Hydroxypalmitoyl-[acyl-carrier-protein]:NADP+ oxidoreductase, EC 1.1.1.100, 2.3.1.85, 2.3.1.86
   NADP + R-3-hydroxypalmitoyl-acyl-carrierprotein- <-> NADPH + H+ + 3-oxohexadecanoyl-acp  (cytosol)
   Genes: fabG
   KEGG R04543
   Note: *JAB 06/22/14 - PA2967 is fabG (nadp specific)

6. (3R)-3-Hydroxydodecanoyl-[acyl-carrier-protein]:NADP+ oxidoreductase, EC 1.1.1.100, 2.3.1.85, 2.3.1.86
   NADP + D-3-Hydroxydodecanoyl-[acp] <-> NADPH + H+ + 3-oxododecanoyl-acp  (cytosol)
   Genes: fabG
   KEGG R04964
   Note: *JAB 06/20/14 - cleaned up GPR (was (PA2967 or (PA1827 or PA4148 or PA4162 or PA3106 or PA4786 or PA5524)), don't see need for generic reductases) - redox curation, PA2967 is fabG, nadp specific

7. 3R)-3-Hydroxytetradecanoyl-[acyl-carrier-protein]:NADP+ oxidoreductase, EC 1.1.1.100, 2.3.1.85, 2.3.1.86
   NADP + HMA <-> NADPH + H+ + 3-oxotetradecanoyl-acp  (cytosol)
   Genes: fabG
   KEGG R04566
   Note: *JAB 06/22/14 - PA2967 is fabG (nadp specific)

8. 2,4-dienoyl-CoA reductase (C8), EC 1.3.1.34
   NADPH + H+ + trans,trans-2,3,4,5-tetradehydroacyl-CoA (C8) <-> NADP + Trans-2,3-didehydroacyl-CoA (C8)  (cytosol)
   Genes: fadH1 or fadH2
   Evidence: PMID 2361950
   Note: *JAB 06/30/14 - Imamura et al. 1990. indicates NADPH dependence

9. (3R)-3-Hydroxybutanoyl-[acyl-carrier-protein] hydro-lyase, EC 2.3.1.85, 2.3.1.86, 4.2.1.58, 4.2.1.60, 4.2.1.61
   D-3-Hydroxydodecanoyl-[acp] <-> H2O + (2E)-Dodecenoyl-[acp]  (cytosol)
   Genes: fabZ or fabA
   KEGG R04965

10. Enoyl-[acyl-carrier-protein] reductase (NADPH) (n-C12:0), EC 1.3.1.10, 2.3.1.85, 2.3.1.86
   NADPH + H+ + (2E)-Dodecenoyl-[acp] -> NADP + Dodecanoyl-ACP  (cytosol)
   Genes: PA14_45430
   KEGG R04725; MetaNetX MNXR68771
   Note: *JAB 06/29/14 - reference from PGD to nadp specificity; *JAB 12/12/13 - req. for cpd15531[c] synthesis, direct translation from Burk for lipid pathway GPRs, needs curation based on literature, originally (BCAL2689 - 1e-62) or (BCAL1425 - no match geq1e-30)

11. S-2-hydroxylauroyl-ACP synthase
   0.5 O2 + Dodecanoyl-ACP -> 2-hydroxydodecanoyl-[acyl-carrier protein]  (cytosol)
   Genes: lpxO1 or lpxO2
   Note: *JAB 04/02/14 - made forward to prevent O2 generation in anaerobic conditions; *ASB 03/28/14 - tentative subsystem assignment

12. Dodecanoyl-[acyl-carrier-protein]:malonyl-[acyl-carrier-protein]  C-acyltransferase, EC 2.3.1.41, 2.3.1.85, 2.3.1.86, 2.3.1.179, 2.3.1.180
   H+ + Dodecanoyl-ACP + Malonyl-acyl-carrierprotein- -> CO2 + 3-oxotetradecanoyl-acp + ACP  (cytosol)
   Genes: fabB
   KEGG R04726

13. Acetyl-CoA ACP transacylase, EC 2.3.1.179, 2.3.1.180, 2.3.1.38, 2.3.1.41, 2.3.1.85, 2.3.1.86
   Acetyl-CoA + ACP <-> CoA + Acetyl-ACP  (cytosol)
   Genes: (fabH2 and fabF2) or (fabF1 and fabH2)
   KEGG R01624; MetaNetX MNXR35617
   Note: *JAB 12/12/13 - req. for cpd15531[c] synthesis, direct translation from Burk for lipid pathway GPRs, needs curation based on literature, originally from iPY1537: PA3333 leq BCAL0992 (1e-55),PA2965 leq BCAL0996 (1e-128), PA1373 leq BCAL2874 and BCAL2878))

14. Beta-ketoacyl-ACP synthase, EC 2.3.1.179, 2.3.1.180, 2.3.1.41, 2.3.1.85, 2.3.1.86
   H+ + Malonyl-acyl-carrierprotein- + Acetyl-ACP -> CO2 + Acetoacetyl-ACP + ACP  (cytosol)
   Genes: PA14_68360 or fabF1 or fabB
   KEGG R04355; MetaNetX MNXR83172

15. 12-methyl-tetra-decanoyl-ACP:[acyl-carrier-protein] transferase, EC 2.3.1.0
   CoA + 12-methyl-tetra-decanoyl-ACP + H+ <-> fa4coa + ACP  (cytosol)
   Genes: fabD
   Note: *JAB 12/19/13 - fatty acid and lipid pathways from Burk mods, GPRs double checked by JAB

16. 12-methyl-tridecanoyl-ACP:[acyl-carrier-protein] transferase, EC 2.3.1.0
   CoA + 12-methyl-tridecanoyl-ACP + H+ <-> fa1coa + ACP  (cytosol)
   Genes: fabD
   Note: *JAB 12/19/13 - fatty acid and lipid pathways from Burk mods, GPRs double checked by JAB

17. 13-methyl-tetra-decanoyl-ACP:[acyl-carrier-protein] transferase, EC 2.3.1.0
   CoA + 13-methyl-tetra-decanoyl-ACP + H+ <-> fa3coa + ACP  (cytosol)
   Genes: fabD
   Note: *JAB 12/19/13 - fatty acid and lipid pathways from Burk mods, GPRs double checked by JAB

18. 14-methyl-hexa-decanoyl-ACP:[acyl-carrier-protein] transferase, EC 2.3.1.0
   CoA + 14-methyl-hexa-decanoyl-ACP + H+ <-> fa12coa + ACP  (cytosol)
   Genes: fabD
   Note: *JAB 12/19/13 - fatty acid and lipid pathways from Burk mods, GPRs double checked by JAB

19. 14-methyl-pentadecanoyl-ACP:[acyl-carrier-protein] transferase, EC 2.3.1.0
   CoA + 14-methyl-pentadecanoyl-ACP + H+ <-> fa6coa + ACP  (cytosol)
   Genes: fabD
   Note: *JAB 12/19/13 - fatty acid and lipid pathways from Burk mods, GPRs double checked by JAB

20. 15-methyl-hexa-decanoyl-ACP:[acyl-carrier-protein] transferase, EC 2.3.1.0
   CoA + 15-methyl-hexa-decanoyl-ACP + H+ <-> fa11coa + ACP  (cytosol)
   Genes: fabD
   Note: *JAB 12/19/13 - fatty acid and lipid pathways from Burk mods, GPRs double checked by JAB

21. 2-methylbutanoyl-CoA:[acyl-carrier-protein] transferase, EC 2.3.1.0
   2-Methylbutyryl-CoA + ACP <-> CoA + 2-methylbutyryl-ACP + H+  (cytosol)
   Genes: fabD
   Note: *JAB 12/19/13 - fatty acid and lipid pathways from Burk mods, GPRs double checked by JAB

22. 4-methyl-3-oxo-hexanoyl-ACP:malonyl-[acyl-carrier-protein] C-acyltransferase (decarboxylating), EC 2.3.1.0
   H+ + Malonyl-acyl-carrierprotein- + 2-methylbutyryl-ACP -> CO2 + ACP + 4-methyl-3-oxo-hexanoyl-ACP  (cytosol)
   Genes: fabB
   Note: *JAB 12/19/13 - fatty acid and lipid pathways from Burk mods, GPRs double checked by JAB

23. 2-methylpropionyl-CoA:[acyl-carrier-protein] transferase, EC 2.3.1.0
   Isobutyryl-CoA + ACP <-> CoA + isobutyryl-ACP + H+  (cytosol)
   Genes: fabD
   Note: *JAB 12/19/13 - fatty acid and lipid pathways from Burk mods, GPRs double checked by JAB

24. 2-methylpropionyl-ACP:malonyl-[acyl-carrier-protein] C-acyltransferase (decarboxylating), EC 2.3.1.0
   H+ + Malonyl-acyl-carrierprotein- + isobutyryl-ACP -> CO2 + ACP + 4-methyl-3-oxo-pentanoyl-ACP  (cytosol)
   Genes: fabB
   Note: *JAB 12/19/13 - fatty acid and lipid pathways from Burk mods, GPRs double checked by JAB

25. 3-methylbutanoyl-CoA:[acyl-carrier-protein] transferase, EC 2.3.1.0
   Isovaleryl-CoA + ACP <-> CoA + isovaleryl-ACP + H+  (cytosol)
   Genes: fabD
   Note: *JAB 12/19/13 - fatty acid and lipid pathways from Burk mods, GPRs double checked by JAB

26. 3-methylbutanoyl-ACP:malonyl-[acyl-carrier-protein] C-acyltransferase (decarboxylating), EC 2.3.1.0
   H+ + Malonyl-acyl-carrierprotein- + isovaleryl-ACP -> CO2 + ACP + 5-methyl-3-oxo-hexanoyl-ACP  (cytosol)
   Genes: fabB
   Note: *JAB 12/19/13 - fatty acid and lipid pathways from Burk mods, GPRs double checked by JAB

27. hexadecanoyl-ACP:[acyl-carrier-protein] transferase, EC 2.3.1.2
   CoA + hexadecanoyl-acp <-> Palmitoyl-CoA + ACP  (cytosol)
   Genes: fabD
   Note: *JAB 12/19/13 - fatty acid and lipid pathways from Burk mods, GPRs double checked by JAB

28. Malonyl-CoA-ACP transacylase, EC 2.3.1.0, 2.3.1.39, 2.3.1.85, 2.3.1.86
   Malonyl-CoA + ACP <-> CoA + Malonyl-acyl-carrierprotein-  (cytosol)
   Genes: fabD
   KEGG R01626; MetaNetX MNXR35619

29. 3-oxoacyl-[acyl-carrier-protein] synthase (n-C18:1), EC 2.3.1.41
   H+ + Malonyl-acyl-carrierprotein- + Hexadecenoyl-ACP -> CO2 + ACP + 3-oxo-cis-vacc-11-enoyl-[acyl-carrier protein]  (cytosol)
   Genes: (fabH2 and fabF2) or (fabF1 and fabH2)
   Note: *JAB 12/13/13 - req. for cpd15534[c] synthesis, direct translation from Burk for lipid pathway GPRs, needs curation based on literature, switched rPY00158 for rxn08002, originally PA3333 leq BCAL0992 (1e-55),PA2965 leq BCAL0996 (1e-128), PA1373 leq BCAL2874 and BCAL2878))

30. stearyl-ACP:[acyl-carrier-protein] transferase, EC 2.3.1.3
   CoA + Octodecanoyl-ACP + H+ <-> strcoa + ACP  (cytosol)
   Genes: fabD
   Note: *JAB 12/19/13 - fatty acid and lipid pathways from Burk mods, GPRs double checked by JAB

31. tetradecanoyl-ACP:[acyl-carrier-protein] transferase, EC 2.3.1.1
   CoA + Myristoyl-ACP + H+ <-> Myristoyl-CoA + ACP  (cytosol)
   Genes: fabD
   Note: *JAB 12/19/13 - fatty acid and lipid pathways from Burk mods, GPRs double checked by JAB

32. 3-oxoacyl-[acyl-carrier-protein] reductase (n-C18:1), EC 1.1.1.100
   NADPH + H+ + 3-oxo-cis-vacc-11-enoyl-[acyl-carrier protein] <-> NADP + (R)-3-hydroxy-cis-vacc-11-enoyl-[acyl-carrier protein]  (cytosol)
   Genes: fabG
   Note: *JAB 12/13/13 - req. for cpd15534[c] synthesis, direct translation from Burk for lipid pathway GPRs, needs curation based on literature, switched rPY00157 for rxn07993, originally (BCAL0846 - PA2967, 1e-35, fabG) or (BCAL0994 - PA2967, 2e-75, fabG) or (BCAL1151 - PA4089, 1e-29, not included) or (BCAL1425 - PA2142, 5e-28, not included) or (BCAL2386 - PA1344, 4e-31) or (BCAL2624 - PA1649, 5e-34) or (BCAL2689 - PA1470, 1e-62) or (BCAM0640 - PA2967, 3e-24) or (BCAM1625 - PA1649, 4e-19) or (BCAM1949 - PA1827, 9e-65) or (BCAM2001 - PA4089, 4e-62, 3-ketoacyl-ACP reductase) or (BCAM2283 - PA5521, 1e-2

33. 3-hydroxyacyl-[acyl-carrier-protein] dehydratase (n-C18:1), EC 4.2.1.0
   (R)-3-hydroxy-cis-vacc-11-enoyl-[acyl-carrier protein] <-> H2O + trans-3-cis-11-vacceoyl-[acyl-carrier protein]  (cytosol)
   Genes: fabZ
   Note: *JAB 12/13/13 - req. for cpd15534[c] synthesis, direct translation from Burk for lipid pathway GPRs, needs curation based on literature, switched rPY00156 for rxn07980, originally BCAL2080 - 4e-28

34. Malonyl-ACP decarboxylase, EC 2.3.1.39, 2.3.1.85, 2.3.1.86, 4.1.1.87
   H+ + Malonyl-acyl-carrierprotein- -> CO2 + Acetyl-ACP  (cytosol)
   Genes: fabF2 or fabF1
   KEGG R09482; MetaNetX MNXR3381

35. 10-methyl-dodecanoyl-ACP:malonyl-[acyl-carrier-protein] C-acyltransferase (decarboxylating), EC 2.3.1.0
   H+ + Malonyl-acyl-carrierprotein- + 10-methyl-dodecanoyl-ACP -> CO2 + ACP + 12-methyl-3-oxo-tetra-decanoyl-ACP  (cytosol)
   Genes: fabB
   Note: *JAB 12/19/13 - fatty acid and lipid pathways from Burk mods, GPRs double checked by JAB

36. 12-methyl-3-oxo-tetra-decanoyl-ACP:NADP+ oxidoreductase, EC 1.1.1.0
   NADPH + H+ + 12-methyl-3-oxo-tetra-decanoyl-ACP <-> NADP + 12-methyl-3-hydroxy-tetra-decanoyl-ACP  (cytosol)
   Genes: fabG
   Note: *JAB 02/19/14 - PA2967 is fabG (nadp specific), PA4389 is not annotated but a good match to PA2967 and apparently essential. Removing PA4389 for now because PA2967 is the canonical gene performing this function and has been studied, Other genes removed include: (PA1827) or (PA4089) or (PA2142) or (PA5524) *JAB 12/19/13 - fatty acid and lipid pathways from Burk mods, GPRs double checked by JAB

37. 12-methyl-3-hydroxy-tetra-decanoyl-ACP hydro-lyase, EC 4.2.1.0
   12-methyl-3-hydroxy-tetra-decanoyl-ACP <-> H2O + 12-methyl-trans-tetra-dec-2-enoyl-ACP  (cytosol)
   Genes: fabZ
   Note: *JAB 12/19/13 - fatty acid and lipid pathways from Burk mods, GPRs double checked by JAB

38. 12-methyl-trans-tetra-dec-2-enoyl-ACP:NAD+ oxidoreductase (A-specific), EC 1.3.1.0
   NADH + H+ + 12-methyl-trans-tetra-dec-2-enoyl-ACP -> NAD + 12-methyl-tetra-decanoyl-ACP  (cytosol)
   Genes: fabI
   Note: *JAB 06/22/14 - fabI (nad specific); JAB 12/19/13 - fatty acid and lipid pathways from Burk mods, GPRs double checked by JAB

39. 12-methyl-tetra-decanoyl-ACP:malonyl-[acyl-carrier-protein] C-acyltransferase (decarboxylating), EC 2.3.1.0
   H+ + Malonyl-acyl-carrierprotein- + 12-methyl-tetra-decanoyl-ACP -> CO2 + ACP + 14-methyl-3-oxo-hexa-decanoyl-ACP  (cytosol)
   Genes: fabB
   Note: *JAB 12/19/13 - fatty acid and lipid pathways from Burk mods, GPRs double checked by JAB

40. 14-methyl-3-oxo-hexa-decanoyl-ACP:NADP+ oxidoreductase, EC 1.1.1.0
   NADPH + H+ + 14-methyl-3-oxo-hexa-decanoyl-ACP <-> NADP + 14-methyl-3-hydroxy-hexa-decanoyl-ACP  (cytosol)
   Genes: fabG
   Note: *JAB 02/19/14 - PA2967 is fabG (nadp specific), PA4389 is not annotated but a good match to PA2967 and apparently essential. Removing PA4389 for now because PA2967 is the canonical gene performing this function and has been studied, Other genes removed include: (PA1827) or (PA4089) or (PA2142) or (PA5524) *JAB 12/19/13 - fatty acid and lipid pathways from Burk mods, GPRs double checked by JAB

41. 14-methyl-3-hydroxy-hexa-decanoyl-ACP hydro-lyase, EC 4.2.1.0
   14-methyl-3-hydroxy-hexa-decanoyl-ACP <-> H2O + 14-methyl-trans-hexa-dec-2-enoyl-ACP  (cytosol)
   Genes: fabZ
   Note: *JAB 12/19/13 - fatty acid and lipid pathways from Burk mods, GPRs double checked by JAB

42. 14-methyl-trans-hexa-dec-2-enoyl-ACP:NAD+ oxidoreductase (A-specific), EC 1.3.1.0
   NADH + H+ + 14-methyl-trans-hexa-dec-2-enoyl-ACP -> NAD + 14-methyl-hexa-decanoyl-ACP  (cytosol)
   Genes: fabI
   Note: *JAB 06/22/14 - fabI (nad specific); JAB 12/19/13 - fatty acid and lipid pathways from Burk mods, GPRs double checked by JAB

43. 10-methyl-undecanoyl-ACP:malonyl-[acyl-carrier-protein] C-acyltransferase (decarboxylating), EC 2.3.1.0
   H+ + Malonyl-acyl-carrierprotein- + 10-methyl-undecanoyl-ACP -> CO2 + ACP + 12-methyl-3-oxo-tridecanoyl-ACP  (cytosol)
   Genes: fabB
   Note: *JAB 12/19/13 - fatty acid and lipid pathways from Burk mods, GPRs double checked by JAB

44. 12-methyl-3-oxo-tridecanoyl-ACP:NADP+ oxidoreductase, EC 1.1.1.0
   NADPH + H+ + 12-methyl-3-oxo-tridecanoyl-ACP <-> NADP + 12-methyl-3-hydroxy-tridecanoyl-ACP  (cytosol)
   Genes: fabG
   Note: *JAB 02/19/14 - PA2967 is fabG (nadp specific), PA4389 is not annotated but a good match to PA2967 and apparently essential. Removing PA4389 for now because PA2967 is the canonical gene performing this function and has been studied, Other genes removed include: (PA1827) or (PA4089) or (PA2142) or (PA5524) *JAB 12/19/13 - fatty acid and lipid pathways from Burk mods, GPRs double checked by JAB

45. 12-methyl-3-hydroxy-tridecanoyl-ACP hydro-lyase, EC 4.2.1.0
   12-methyl-3-hydroxy-tridecanoyl-ACP <-> H2O + 12-methyl-trans-tridec-2-enoyl-ACP  (cytosol)
   Genes: fabZ
   Note: *JAB 12/19/13 - fatty acid and lipid pathways from Burk mods, GPRs double checked by JAB

46. 12-methyl-trans-tridec-2-enoyl-ACP:NAD+ oxidoreductase (A-specific), EC 1.3.1.0
   NADH + H+ + 12-methyl-trans-tridec-2-enoyl-ACP -> NAD + 12-methyl-tridecanoyl-ACP  (cytosol)
   Genes: fabI
   Note: *JAB 06/22/14 - fabI (nad specific); JAB 12/19/13 - fatty acid and lipid pathways from Burk mods, GPRs double checked by JAB

47. 12-methyl-tridecanoyl-ACP:malonyl-[acyl-carrier-protein] C-acyltransferase (decarboxylating), EC 2.3.1.0
   H+ + Malonyl-acyl-carrierprotein- + 12-methyl-tridecanoyl-ACP -> CO2 + ACP + 14-methyl-3-oxo-pentadecanoyl-ACP  (cytosol)
   Genes: fabB
   Note: *JAB 12/19/13 - fatty acid and lipid pathways from Burk mods, GPRs double checked by JAB

48. 14-methyl-3-oxo-pentadecanoyl-ACP:NADP+ oxidoreductase, EC 1.1.1.0
   NADPH + H+ + 14-methyl-3-oxo-pentadecanoyl-ACP <-> NADP + 14-methyl-3-hydroxy-pentadecanoyl-ACP  (cytosol)
   Genes: fabG
   Note: *JAB 02/19/14 - PA2967 is fabG (nadp specific), PA4389 is not annotated but a good match to PA2967 and apparently essential. Removing PA4389 for now because PA2967 is the canonical gene performing this function and has been studied, Other genes removed include: (PA1827) or (PA4089) or (PA2142) or (PA5524) *JAB 12/19/13 - fatty acid and lipid pathways from Burk mods, GPRs double checked by JAB

49. 14-methyl-3-hydroxy-pentadecanoyl-ACP hydro-lyase, EC 4.2.1.0
   14-methyl-3-hydroxy-pentadecanoyl-ACP <-> H2O + 14-methyl-trans-pentadec-2-enoyl-ACP  (cytosol)
   Genes: fabZ
   Note: *JAB 12/19/13 - fatty acid and lipid pathways from Burk mods, GPRs double checked by JAB

50. 14-methyl-trans-pentadec-2-enoyl-ACP:NAD+ oxidoreductase (A-specific), EC 1.3.1.0
   NADH + H+ + 14-methyl-trans-pentadec-2-enoyl-ACP -> NAD + 14-methyl-pentadecanoyl-ACP  (cytosol)
   Genes: fabI
   Note: *JAB 06/22/14 - fabI (nad specific); JAB 12/19/13 - fatty acid and lipid pathways from Burk mods, GPRs double checked by JAB

51. 11-methyl-dodecanoyl-ACP:malonyl-[acyl-carrier-protein] C-acyltransferase (decarboxylating), EC 2.3.1.0
   H+ + Malonyl-acyl-carrierprotein- + 11-methyl-dodecanoyl-ACP -> CO2 + ACP + 13-methyl-3-oxo-tetra-decanoyl-ACP  (cytosol)
   Genes: fabB
   Note: *JAB 12/19/13 - fatty acid and lipid pathways from Burk mods, GPRs double checked by JAB

52. 13-methyl-3-oxo-tetra-decanoyl-ACP:NADP+ oxidoreductase, EC 1.1.1.0
   NADPH + H+ + 13-methyl-3-oxo-tetra-decanoyl-ACP <-> NADP + 13-methyl-3-hydroxy-tetra-decanoyl-ACP  (cytosol)
   Genes: fabG
   Note: *JAB 02/19/14 - PA2967 is fabG (nadp specific), PA4389 is not annotated but a good match to PA2967 and apparently essential. Removing PA4389 for now because PA2967 is the canonical gene performing this function and has been studied, Other genes removed include: (PA1827) or (PA4089) or (PA2142) or (PA5524) *JAB 12/19/13 - fatty acid and lipid pathways from Burk mods, GPRs double checked by JAB

53. 13-methyl-3-hydroxy-tetra-decanoyl-ACP hydro-lyase, EC 4.2.1.0
   13-methyl-3-hydroxy-tetra-decanoyl-ACP <-> H2O + 13-methyl-trans-tetra-dec-2-enoyl-ACP  (cytosol)
   Genes: fabZ
   Note: *JAB 12/19/13 - fatty acid and lipid pathways from Burk mods, GPRs double checked by JAB

54. 13-methyl-trans-tetra-dec-2-enoyl-ACP:NAD+ oxidoreductase (A-specific), EC 1.3.1.0
   NADH + H+ + 13-methyl-trans-tetra-dec-2-enoyl-ACP -> NAD + 13-methyl-tetra-decanoyl-ACP  (cytosol)
   Genes: fabI
   Note: *JAB 06/22/14 - fabI (nad specific); JAB 12/19/13 - fatty acid and lipid pathways from Burk mods, GPRs double checked by JAB

55. 13-methyl-tetra-decanoyl-ACP:malonyl-[acyl-carrier-protein] C-acyltransferase (decarboxylating), EC 2.3.1.0
   H+ + Malonyl-acyl-carrierprotein- + 13-methyl-tetra-decanoyl-ACP -> CO2 + ACP + 15-methyl-3-oxo-hexa-decanoyl-ACP  (cytosol)
   Genes: fabB
   Note: *JAB 12/19/13 - fatty acid and lipid pathways from Burk mods, GPRs double checked by JAB

56. 15-methyl-3-oxo-hexa-decanoyl-ACP:NADP+ oxidoreductase, EC 1.1.1.0
   NADPH + H+ + 15-methyl-3-oxo-hexa-decanoyl-ACP <-> NADP + 15-methyl-3-hydroxy-hexa-decanoyl-ACP  (cytosol)
   Genes: fabG
   Note: *JAB 02/19/14 - PA2967 is fabG (nadp specific), PA4389 is not annotated but a good match to PA2967 and apparently essential. Removing PA4389 for now because PA2967 is the canonical gene performing this function and has been studied, Other genes removed include: (PA1827) or (PA4089) or (PA2142) or (PA5524) *JAB 12/19/13 - fatty acid and lipid pathways from Burk mods, GPRs double checked by JAB

57. 15-methyl-3-hydroxy-hexa-decanoyl-ACP hydro-lyase, EC 4.2.1.0
   15-methyl-3-hydroxy-hexa-decanoyl-ACP <-> H2O + 15-methyl-trans-hexa-dec-2-enoyl-ACP  (cytosol)
   Genes: fabZ
   Note: *JAB 12/19/13 - fatty acid and lipid pathways from Burk mods, GPRs double checked by JAB

58. 15-methyl-trans-hexa-dec-2-enoyl-ACP:NAD+ oxidoreductase (A-specific), EC 1.3.1.0
   NADH + H+ + 15-methyl-trans-hexa-dec-2-enoyl-ACP -> NAD + 15-methyl-hexa-decanoyl-ACP  (cytosol)
   Genes: fabI
   Note: *JAB 06/22/14 - fabI (nad specific); JAB 12/19/13 - fatty acid and lipid pathways from Burk mods, GPRs double checked by JAB

59. 3-Oxooctodecanoyl-ACP:malonyl-[acyl-carrier-protein] C-acyltransferase (decarboxylating), EC 2.3.1.0
   H+ + hexadecanoyl-acp + Malonyl-acyl-carrierprotein- -> CO2 + ACP + 3-Oxooctodecanoyl-ACP  (cytosol)
   Genes: fabB
   Note: *JAB 12/19/13 - fatty acid and lipid pathways from Burk mods, GPRs double checked by JAB

60. 3-Hydroxyoctodecanoyl-ACP:NADP+ oxidoreductase, EC 1.1.1.0
   NADPH + H+ + 3-Oxooctodecanoyl-ACP <-> NADP + 3-Hydroxyoctodecanoyl-ACP  (cytosol)
   Genes: fabG
   Note: *JAB 02/19/14 - PA2967 is fabG (nadp specific), PA4389 is not annotated but a good match to PA2967 and apparently essential. Removing PA4389 for now because PA2967 is the canonical gene performing this function and has been studied, Other genes removed include: (PA1827) or (PA4089) or (PA2142) or (PA5524) *JAB 12/19/13 - fatty acid and lipid pathways from Burk mods, GPRs double checked by JAB

61. trans-Octodec-2-enoyl-ACP hydro-lyase, EC 4.2.1.0
   3-Hydroxyoctodecanoyl-ACP <-> H2O + trans-Octodec-2-enoyl-ACP  (cytosol)
   Genes: fabZ
   Note: *JAB 12/19/13 - fatty acid and lipid pathways from Burk mods, GPRs double checked by JAB

62. trans-Octodec-2-enoyl-ACP:NAD+ oxidoreductase (A-specific), EC 1.3.1.0
   NADH + H+ + trans-Octodec-2-enoyl-ACP -> NAD + Octodecanoyl-ACP  (cytosol)
   Genes: fabI
   Note: *JAB 06/22/14 - fabI (nad specific); JAB 12/19/13 - fatty acid and lipid pathways from Burk mods, GPRs double checked by JAB

63. 4-methyl-hexanoyl-ACP:malonyl-[acyl-carrier-protein] C-acyltransferase (decarboxylating), EC 2.3.1.0
   H+ + Malonyl-acyl-carrierprotein- + 4-methyl-hexanoyl-ACP -> CO2 + ACP + 6-methyl-3-oxo-octanoyl-ACP  (cytosol)
   Genes: fabB
   Note: *JAB 12/19/13 - fatty acid and lipid pathways from Burk mods, GPRs double checked by JAB

64. 6-methyl-3-oxo-octanoyl-ACP:NADP+ oxidoreductase, EC 1.1.1.0
   NADPH + H+ + 6-methyl-3-oxo-octanoyl-ACP <-> NADP + 6-methyl-3-hydroxy-octanoyl-ACP  (cytosol)
   Genes: fabG
   Note: *JAB 02/19/14 - PA2967 is fabG (nadp specific), PA4389 is not annotated but a good match to PA2967 and apparently essential. Removing PA4389 for now because PA2967 is the canonical gene performing this function and has been studied, Other genes removed include: (PA1827) or (PA4089) or (PA2142) or (PA5524) *JAB 12/19/13 - fatty acid and lipid pathways from Burk mods, GPRs double checked by JAB

65. 6-methyl-3-hydroxy-octanoyl-ACP hydro-lyase, EC 4.2.1.0
   6-methyl-3-hydroxy-octanoyl-ACP <-> H2O + 6-methyl-trans-oct-2-enoyl-ACP  (cytosol)
   Genes: fabZ
   Note: *JAB 12/19/13 - fatty acid and lipid pathways from Burk mods, GPRs double checked by JAB

66. 6-methyl-trans-oct-2-enoyl-ACP:NAD+ oxidoreductase (A-specific), EC 1.3.1.0
   NADH + H+ + 6-methyl-trans-oct-2-enoyl-ACP -> NAD + 6-methyl-octanoyl-ACP  (cytosol)
   Genes: fabI
   Note: *JAB 06/22/14 - fabI (nad specific); JAB 12/19/13 - fatty acid and lipid pathways from Burk mods, GPRs double checked by JAB

67. 6-methyl-octanoyl-ACP:malonyl-[acyl-carrier-protein] C-acyltransferase (decarboxylating), EC 2.3.1.0
   H+ + Malonyl-acyl-carrierprotein- + 6-methyl-octanoyl-ACP -> CO2 + ACP + 8-methyl-3-oxo-decanoyl-ACP  (cytosol)
   Genes: fabB
   Note: *JAB 12/19/13 - fatty acid and lipid pathways from Burk mods, GPRs double checked by JAB

68. 8-methyl-3-oxo-decanoyl-ACP:NADP+ oxidoreductase, EC 1.1.1.0
   NADPH + H+ + 8-methyl-3-oxo-decanoyl-ACP <-> NADP + 8-methyl-3-hydroxy-decanoyl-ACP  (cytosol)
   Genes: fabG
   Note: *JAB 02/19/14 - PA2967 is fabG (nadp specific), PA4389 is not annotated but a good match to PA2967 and apparently essential. Removing PA4389 for now because PA2967 is the canonical gene performing this function and has been studied, Other genes removed include: (PA1827) or (PA4089) or (PA2142) or (PA5524) *JAB 12/19/13 - fatty acid and lipid pathways from Burk mods, GPRs double checked by JAB

69. 8-methyl-3-hydroxy-decanoyl-ACP hydro-lyase, EC 4.2.1.0
   8-methyl-3-hydroxy-decanoyl-ACP <-> H2O + 8-methyl-trans-dec-2-enoyl-ACP  (cytosol)
   Genes: fabZ
   Note: *JAB 12/19/13 - fatty acid and lipid pathways from Burk mods, GPRs double checked by JAB

70. 8-methyl-trans-dec-2-enoyl-ACP:NAD+ oxidoreductase (A-specific), EC 1.3.1.0
   NADH + H+ + 8-methyl-trans-dec-2-enoyl-ACP -> NAD + 8-methyl-decanoyl-ACP  (cytosol)
   Genes: fabI
   Note: *JAB 06/22/14 - fabI (nad specific); JAB 12/19/13 - fatty acid and lipid pathways from Burk mods, GPRs double checked by JAB

71. 8-methyl-decanoyl-ACP:malonyl-[acyl-carrier-protein] C-acyltransferase (decarboxylating), EC 2.3.1.0
   H+ + Malonyl-acyl-carrierprotein- + 8-methyl-decanoyl-ACP -> CO2 + ACP + 10-methyl-3-oxo-dodecanoyl-ACP  (cytosol)
   Genes: fabB
   Note: *JAB 12/19/13 - fatty acid and lipid pathways from Burk mods, GPRs double checked by JAB

72. 10-methyl-3-oxo-dodecanoyl-ACP:NADP+ oxidoreductase, EC 1.1.1.0
   NADPH + H+ + 10-methyl-3-oxo-dodecanoyl-ACP <-> NADP + 10-methyl-3-hydroxy-dodecanoyl-ACP  (cytosol)
   Genes: fabG
   Note: *JAB 02/19/14 - PA2967 is fabG (nadp specific), PA4389 is not annotated but a good match to PA2967 and apparently essential. Removing PA4389 for now because PA2967 is the canonical gene performing this function and has been studied, Other genes removed include: (PA1827) or (PA4089) or (PA2142) or (PA5524) *JAB 12/19/13 - fatty acid and lipid pathways from Burk mods, GPRs double checked by JAB

Subsystem: Fatty acid biosynthesis